Pathway: S-adenosyl-L-methionine biosynthesis
Organism: Solanum lycopersicum (Tomato) (Lycopersicon esculentum)

Class: Amino-acid biosynthesis

Sub-pathway: S-adenosyl-L-methionine from L-methionine
Step 1 of 1: S-adenosylmethionine synthase 1, gene SAM1, UniProt P43280, EC 2.5.1.6
  L-methionine + ATP + H2O = S-adenosyl-L-methionine + phosphate + diphosphate [RHEA:21080]
  Cofactors: Mn(2+), Mg(2+), Co(2+), K(+)
  Location: Cytoplasm
  Function: Catalyzes the formation of S-adenosylmethionine from methionine and ATP. The reaction comprises two steps that are both catalyzed by the same enzyme: formation of S-adenosylmethionine (AdoMet) and triphosphate, and subsequent hydrolysis of the triphosphate.
  Evidence for the pathway: by similarity
Step 1 of 1: S-adenosylmethionine synthase 2, gene SAM2, UniProt P43281, EC 2.5.1.6
  L-methionine + ATP + H2O = S-adenosyl-L-methionine + phosphate + diphosphate [RHEA:21080]
  Cofactors: Mn(2+), Mg(2+), Co(2+), K(+)
  Location: Cytoplasm
  Evidence for the pathway: by similarity
Step 1 of 1: S-adenosylmethionine synthase 3, gene SAM3, UniProt P43282, EC 2.5.1.6
  L-methionine + ATP + H2O = S-adenosyl-L-methionine + phosphate + diphosphate [RHEA:21080]
  Cofactors: Mn(2+), Mg(2+), Co(2+), K(+)
  Location: Cytoplasm
  Function: Catalyzes the formation of S-adenosylmethionine from methionine and ATP. The reaction comprises two steps that are both catalyzed by the same enzyme: formation of S-adenosylmethionine (AdoMet) and triphosphate, and subsequent hydrolysis of the triphosphate.
  Evidence for the pathway: by similarity
